Organism: Homo sapiens
Source: PhosphoSitePlus regulatory sites

Modified sites with a known effect (12):
- S28 phosphorylation: PKEVEEDsEDEEMSE | function: intracellular localization | process: cell cycle regulation; cell growth, induced | PMID 25313645
- S34 phosphorylation: DSEDEEMsEDEEDDS | function: intracellular localization | process: cell cycle regulation; cell growth, induced | PMID 25313645
- T76 phosphorylation: TKKVAVAtPAKKAAV | function: molecular association, regulation | process: cell cycle regulation; cell motility, induced; cell growth, induced | protein binding: DDX31 (induced) | PMID 29440146; 30320343; 37276927
- T84 phosphorylation: PAKKAAVtPGKKAAA | function: molecular association, regulation | process: cell cycle regulation; cell growth, induced | protein binding: DDX31 (induced) | PMID 29440146; 37276927
- S145 phosphorylation: KNAKKEDsDEEEDDD | function: intracellular localization | process: cell cycle regulation; cell growth, induced | PMID 25313645
- S153 phosphorylation: DEEEDDDsEEDEEDD | function: intracellular localization | process: cell cycle regulation; cell growth, induced | PMID 25313645
- S184 phosphorylation: AAAAAPAsEDEDDED | function: intracellular localization | process: cell cycle regulation; cell growth, induced | PMID 25313645
- S206 phosphorylation: DDDEEDDsEEEAMET | function: intracellular localization | process: cell cycle regulation; cell growth, induced | PMID 25313645
- K294 sumoylation: QKAAPEAkKQKVEGT | function: molecular association, regulation; intracellular localization | process: apoptosis, induced; RNA stability, induced | other binding: RNA (induced) | PMID 25561743
- S328 phosphorylation: PELKTGIsDVFAKND | domain RRM_1 | function: molecular association, regulation; intracellular localization | process: transcription, induced | protein binding: DROSHA (disrupted) | other binding: RNA (disrupted) | note: miR-93 and miR-484 interactions inhibited, increase KLF2 and eNOS protein expression | PMID 31182601
- T641 phosphorylation: EIDGNKVtLDWAKPK | domain RRM_1 | function: molecular association, regulation; protein stabilization | process: carcinogenesis, induced; cell growth, induced; RNA stability, induced; translation, induced | other binding: RNA (induced) | note: induces binding to Sp1 RNA and  IRES-mediated Sp1 expression | PMID 21998300; 25173817
- T707 phosphorylation: HKPQGKKtKFE____ | function: molecular association, regulation; protein stabilization | process: carcinogenesis, induced; cell growth, induced; RNA stability, induced; translation, induced | other binding: RNA (induced) | note: induces binding to Sp1 RNA and  IRES-mediated Sp1 expression | PMID 21998300; 25173817

Protein: NCL (nucleolin multifunctional protein)
Protein type: DNA-binding; Helicase; Nuclear receptor co-regulator; Nucleolus; RNA-binding
UniProt: P19338
